Protoheme biosynthesis in Methanosarcina barkeri (strain Fusaro / DSM 804)

Class: Porphyrin-containing compound metabolism

Member: Siroheme decarboxylase alpha subunit, gene ahbA (Mbar_A1459), UniProt Q46CH6, EC 4.1.1.111
  siroheme + 2 H(+) = 12,18-didecarboxysiroheme + 2 CO2 [RHEA:19093] PMID:24669201, PMID:24865947
  Regulation: Binds heme b (PubMed:24669201, PubMed:24865947). The redox state of the heme b modulates the activity of the enzyme (PubMed:24865947). Activity is stimulated by sodium dithionite (PubMed:24865947).
  Evidence for the pathway: experimental (PMID:24669201, PMID:24865947)
Member: Siroheme decarboxylase beta subunit, gene ahbB (Mbar_A1460), UniProt Q46CH5, EC 4.1.1.111
  siroheme + 2 H(+) = 12,18-didecarboxysiroheme + 2 CO2 [RHEA:19093] PMID:24669201, PMID:24865947
  Regulation: Binds heme b (PubMed:24669201, PubMed:24865947). The redox state of the heme b modulates the activity of the enzyme (PubMed:24865947). Activity is stimulated by sodium dithionite (PubMed:24865947).
  Function: Involved in siroheme-dependent heme b biosynthesis. Catalyzes the decarboxylation of siroheme into didecarboxysiroheme.
  Evidence for the pathway: experimental (PMID:24669201, PMID:24865947)
Member: Fe-coproporphyrin III synthase, gene ahbC (Mbar_A1793), UniProt Q46BK8, EC 4.1.3.-
  12,18-didecarboxysiroheme + 2 AH2 + 2 S-adenosyl-L-methionine = Fe-coproporphyrin III + 2 5'-deoxyadenosine + 2 L-methionine + 2 acetate + 2 A + 2 H(+) [RHEA:37431] PMID:21969545, PMID:24669201
  Cofactors: [4Fe-4S] cluster
  Function: Involved in siroheme-dependent heme b biosynthesis. Catalyzes the conversion of didecarboxysiroheme into Fe-coproporphyrin III by oxidative loss of two acetic acid side chains.
  Evidence for the pathway: experimental (PMID:24669201)
Member: AdoMet-dependent heme synthase, gene ahbD (Mbar_A1458), UniProt Q46CH7, EC 1.3.98.6
  Fe-coproporphyrin III + 2 S-adenosyl-L-methionine = heme b + 2 5'-deoxyadenosine + 2 L-methionine + 2 CO2 [RHEA:56520] PMID:24669201
  Cofactors: [4Fe-4S] cluster
  Evidence for the pathway: experimental (PMID:24669201)
